Organism: Homo sapiens
Source: CORUM
Purification: coimmunoprecipitation
Reference: PMID 15775975

Subunits (2):
- HDAC2 (histone deacetylase 2): Histone deacetylase 2
- SMARCA5 (SNF2 related chromatin remodeling ATPase 5): SWI/SNF-related matrix-associated actin-dependent regulator of chromatin subfamily A member 5

Complex: SNF2h-HDAC12 complex
SNF2h-HDAC1/2 complex coordinates G1-specific chromatin remodeling and histone deacetylation with the DNA replication initiation process at OriP.
Functions: protein acetylation; protein deacetylation; regulation of DNA metabolic process; chromosome organization
